Organism: Homo sapiens
Source: OmniPath curated transcription factor targets

Targets, with the resources that list them (1):
- CDKN2A (cyclin dependent kinase inhibitor 2A): TRRUST; PMID 19208841

Transcription factor: DDB1 (damage specific DNA binding protein 1)
